Reaction: H2O + SY55555 <-> Substituted beta-amino acid (SABIO-RK)

Citrobacter freundii: beta-lactamase (EC 3.5.2.6), ampC (P05193). Source: In vitro antibacterial activity and beta-lactamase stability of SY5555, a new oral penem antibiotic (PMID 7811005).
  SY55555 + H2O => Substituted beta-amino acid; rate law Michaelis-Menten; pH 6.8, 30 °C; Km(SY55555) 3.9e-07 M, concentration(SY55555) 0 to 0.0001 M
Enterobacter cloacae: beta-lactamase (EC 3.5.2.6), ampC (P05364). Source: In vitro antibacterial activity and beta-lactamase stability of SY5555, a new oral penem antibiotic (PMID 7811005).
  SY55555 + H2O => Substituted beta-amino acid; rate law Michaelis-Menten; pH 6.8, 30 °C; concentration(SY55555) 0 to 0.0001 M, Km(SY55555) 1.1e-06 M
Escherichia coli: beta-lactamase (EC 3.5.2.6). Source: In vitro antibacterial activity and beta-lactamase stability of SY5555, a new oral penem antibiotic (PMID 7811005).
  H2O + SY55555 => Substituted beta-amino acid; rate law Michaelis-Menten; pH 6.8, 30 °C; Km(SY55555) 3.4e-05 M, concentration(SY55555) 0 to 0.0001 M
Proteus vulgaris: beta-lactamase (EC 3.5.2.6). Source: In vitro antibacterial activity and beta-lactamase stability of SY5555, a new oral penem antibiotic (PMID 7811005).
  SY55555 + H2O => Substituted beta-amino acid; rate law Michaelis-Menten; pH 6.8, 30 °C; concentration(SY55555) 0 to 0.0001 M, Km(SY55555) 3.1e-06 M
Pseudomonas aeruginosa: beta-lactamase (EC 3.5.2.6), ampC (P24735). Source: In vitro antibacterial activity and beta-lactamase stability of SY5555, a new oral penem antibiotic (PMID 7811005).
  SY55555 + H2O => Substituted beta-amino acid; rate law Michaelis-Menten; pH 6.8, 30 °C; concentration(SY55555) 0 to 0.0001 M, Km(SY55555) 4e-05 M